# FrlR - Bacillales

Organism: Bacillales
Source: RegPrecise 3
Regulator type: Transcription factor
Regulation mode: repressor
Genomes: Bacillus subtilis subsp. subtilis str. 168 (7 genes); Bacillus amyloliquefaciens FZB42 (7 genes)
Most common sites: TGTATTATAACGTCATAATACA, TGTATTATGACGTTATAATACA, TAGACTATAATGTTATATAACA, TGTTATATAACATTATAGTCTA, TTTAATATAACAATATATAATG, TGTTATATAACGTTATATAATA

Regulated gene orthologs, most conserved first:
- frlO (Putative fructoselysine ABC transporter, substrate-binding component): 2 of 2 genomes (BSU32600, RBAM_029660)
- frlN (Putative fructoselysine ABC transporter, permease 2 component): 2 of 2 genomes (BSU32590, RBAM_029650)
- frlM (Putative fructoselysine ABC transporter, permease component): 2 of 2 genomes (BSU32580, RBAM_029640)
- frlD (Fructoselysine kinase): 2 of 2 genomes (BSU32570, RBAM_029630)
- frlR (Transcriptional regulator of fructoselysine utilization, GntR family): 2 of 2 genomes (BSU32560, RBAM_029620)
- yurJ (Putative fructoselysine ABC transporter, ATP-binding protein): 2 of 2 genomes (BSU32550, RBAM_029610)
- frlB (Fructoselysine-6-P-deglycase): 2 of 2 genomes (BSU32610, RBAM_029670)

Biological process: Fructoselysine utilization
Effector: Fructoselysine 6-phosphate
Regulator family: GntR/Others
